NDUFS2: pathway-derived functional interactions
Reactome functional interaction network. Organism: Homo sapiens.

- NDUFS2 is acted on by [activation] COQ10A, COQ10B, DMAC1, DMAC2, HSCB, HSPA9, LYRM2, NDUFAF8, PYURF.
- NDUFS2 is functionally linked, without direction, to [same complex, shared input] ACAD9, COA1, ECSIT, MT-ND1, MT-ND2, MT-ND3, MT-ND4, MT-ND5, MT-ND6, NDUFA1, NDUFA10, NDUFA11, NDUFA12, NDUFA13, NDUFA2, NDUFA3, NDUFA5, NDUFA6, NDUFA7, NDUFA8, NDUFA9, NDUFAB1, NDUFAF1, NDUFAF2, NDUFAF3, NDUFAF4, NDUFAF5, NDUFAF6, NDUFB1, NDUFB10, NDUFB11, NDUFB2, NDUFB3, NDUFB4, NDUFB5, NDUFB6, NDUFB7, NDUFB8, NDUFB9, NDUFC1, NDUFC2, NDUFS1, NDUFS3, NDUFS4, NDUFS5, NDUFS6, NDUFS7, NDUFS8, NDUFV1, NDUFV2, NDUFV3, TIMMDC1, TMEM126B, TMEM186.
- NDUFS2 is functionally linked, without direction, to [same complex] NDUFAF7.
- NDUFS2 is functionally linked, without direction, to [shared input] NUBPL.